MNXR143021: Laminarin (n=30 repeat units, beta -1,3 glc) exchange

Reaction: Laminarin (n=30 repeat units, beta -1,3 glc) [side 1] = Laminarin (n=30 repeat units, beta -1,3 glc) [side 2]
Mass and charge balanced. Transport between compartments.

The same reaction in each source database:
- BiGG EX_lmn30_e (Laminarin (n=30 repeat units, beta -1,3 glc) exchange): Laminarin (n=30 repeat units, beta -1,3 glc) [model boundary] = Laminarin (n=30 repeat units, beta -1,3 glc) [extracellular]
